oleate biosynthesis I (plants)

Organisms with evidence: Arabidopsis thaliana, Persea americana
Source: PlantCyc 17.0

Identifier: PWY-5147
Pathway class: Oleate Biosynthesis
Part of: superpathway of fatty acid biosynthesis II (plant)
Expected taxonomic range: Embryophyta
References: PMID 2006187, 11337402

Summary:
In most plants, the primary products of the fatty acid biosynthesis pathway (fatty acid elongation--saturated) are palmitoyl-ACP (16:0-ACP) and stearoyl-ACP (18:0-ACP) which give rise to the two commonly found saturated fatty acids palmitate (16:0) and stearate (18:0) respectively. In addition to saturated fatty acids, plants also produce a large amount of unsaturated fatty acids such as 16:1, 16:2, 16:3, 18:1, 18:2, and 18:3. Stearoyl-ACP desaturase (a delta9 desaturase) is ubiquitous to plants. It introduces the first double bond to stearoyl-ACP in generating oleoyl-ACP (18:1-ACP) which gives rise to oleate (18:1), the most common mono-unsaturated fatty acid. After free oleate and palmitate have been incorporated into lipids, additional double bounds are inserted to give rise to 16:1, 16:2, 16:3, 18:2, and 18:3 unsaturated fatty acids (glycolipid desaturation, phospholipid desaturation).

Reaction steps:
1. a stearoyl-[acp] + 2 reduced ferredoxin [iron-sulfur] cluster + dioxygen + 2 H+ => an oleoyl-[acp] + 2 oxidized ferredoxin [iron-sulfur] cluster + 2 H2O (EC 1.14.19.2; RXN-7903)
   enzyme: stearoyl-ACP desaturase [Persea americana], gene not recorded; located in plastid
2. an oleoyl-[acp] + H2O => ACP + oleate + H+ (EC 3.1.2.14; 3.1.2.14-RXN)
   no enzyme is linked to this step in the database
3. oleate + coenzyme A + ATP => oleoyl-CoA + AMP + pyrophosphate (EC 6.2.1.3; RXN-9644)
   enzyme: long-chain-fatty-acid-CoA ligase [Arabidopsis thaliana], encoded by AT3G05970, AT4G11030, AT5G27600, AT1G77590, AT2G04350, AT2G47240, AT1G64400, AT4G23850
   enzyme: long-chain-fatty-acid-CoA ligase [Arabidopsis thaliana], encoded by AT1G49430; evidence: PMID 12177484, 14973169. Note: The Arabidopsis genome contains nine functional genes encoding long-chain acyl-CoA synthetase - LACS1, LACS2, LACS3, LACS4, LACS5, LACS6, LACS7, LACS8 and LACS9. Genetic and biochemical evidence have sorted the physiological roles of some of them. LACS2 is required for cutin biosynthesis. LACS2 was shown to activate the cutin monomer 16-hydroxypalmitate. The resulted 16-hydroxypalmitoyl-CoA is a substrate for the second hydroxylation to yield another cutin monomer, 10,16-dihydroxypalmitate. The LACS2 mutant shows defects in the cutin layer. Mutant plants have reduced leaf size, reduced seed production, and lower rates of seed germination and seedling growth.

Genes (9): AT3G05970, AT4G11030, AT1G49430, AT5G27600, AT1G77590, AT2G04350, AT2G47240, AT1G64400, AT4G23850
